Organism: Homo sapiens

Regulation collected from pathway and interaction resources:
AR (Androgen receptor) regulates transcription of [this gene product] [HTRIdb; PMID 20610535]

Intercellular roles and location: intracellular

Target: FILIP1
Identifier: Q7Z7B0
Protein name: Filamin-A-interacting protein 1